Pathway figure: Single-cell atlas reveals shared and distinct immune responses and metabolic profiles in SARS-CoV-2 and HIV-1 infections
Paper: A single-cell atlas reveals shared and distinct immune responses and metabolic profiles in SARS-CoV-2 and HIV-1 infections. Tony Pan, et al. Front Genet. 2023;14:1105673. PMC10040851, F6
Candidate Homo sapiens genes, from OCR of the figure and alias matching: PSME1, IRF9, PTPN2, HLA-DMA, IFNAR2, IFIT2, NAMPT, HLA-DRB1, SRI, SOD2, PLSCR1, HLA-DQA1, PSME2, BST2, CD68, FITM2, IFITM3, HLA-F, POMP, TNFAIP3, CD86, HLA-C, TAF1, RIPK2, NMI, CSK, YTHDF3, CD74, SLAMF7, SOCS3, SAMD9, RNF213, GRP, CMTR1, OGFR, MVP, PTPN1, HLA-B, IRF7, RHOG, FYN, CD38, CNP, HEY, ACTB, ADAR, PARP12, PARP9, PSMA2, EIF4E3, IFNAR1, KIN, WAS, MAX, APC, PARP14, GBP2, CSF2RB, SELL, SLC25A28, PPL, CNPY3, AN, PSAP, STX7, LYN, CD163, SYK

Caption: IFN-I signaling is correlated with divergent biological functions in COVID-19 versus HIV-1. (A) Network plot of genes related to IFN-I signaling that are differentially upregulated in COVID-19 (Right), HIV-1 (Left), or jointly upregulated compared to healthy controls. Genes are colored based on Log-2-fold change in expression in HIV-1+ versus COVID-19 patients. (B) Box plots of the average expression of HIV-1, COVID, and shared IFN-I module scores for each condition. p-values are computed with Wilcoxon signed-rank test with Holm-Bonferroni adjustment. (C) Normalized gene expression plots of IFN-I genes in COVID-19 (top) and HIV-1 (bottom). (D) Network plot of key pathways correlated with IFN-I signaling in COVID-19 (left) and HIV-1+ patients (right). Size of each center corresponds to the number of genes present in the pathway. Genes are colored based on Log-2-fold change in expression in HIV-1+ versus COVID-19 patients. (E) Box plots of the average expression of CD8+ T cell actin polymerization module scores for each disease condition (left). Box plots of the average expression of CD8+ effector, T/NK proliferating, and CD8+ Tex precursor scores for each disease condition (right). p-values are computed with Wilcoxon signed-rank test with Holm-Bonferroni adjustment. (F) Box plots of the average expression of CD8+ T cell TLR-signaling module scores for each disease condition (left). Box plots of the average expression of CD8+ effector, CD8+ effector memory and CD8+ naive TLR-signaling scores for each disease condition (right). p-values are computed with Wilcoxon signed-rank test with Holm-Bonferroni adjustment.
